MNXR165749: reaction in the MetaNetX namespace

Reaction: [alginate](n) + GDP-alpha-D-mannuronate = [alginate](n+1) + GDP
Not balanced or not checked.

The same reaction in each source database:
- Rhea 15637: [alginate](n) + GDP-alpha-D-mannuronate = [alginate](n+1) + GDP + H(+)
